ARHGEF7 (Rho guanine nucleotide exchange factor (GEF) 7)
Signalling relations curated in SPIKE. Organism: Homo sapiens.

- Member of: ARHGEFs (family)
- Upstream: MYC inhibits (-) ARHGEF7 by transcription regulation. MYC putative target genes [Zeller 2006, PMID 17093053]
- Downstream: ARHGEF7 activates (+) RAC1 [Gu 2006, PMID 16983070]
- Downstream: ARHGEF7 activates (+) CDC42 [Gu 2006, PMID 16983070]
- Downstream: ARHGEF7 inhibits (-) PAK1 by physical interaction [Bagrodia 1998, PMID 9726964]
- Interacts with: GIT2 (IP) [PMID 16628223]; CBLB (IP) [PMID 12935897]; CDC42 [PMID 16983070]; PAK1 [PMID 11157752, 16628223]; PAK2 [PMID 16374509]; ADAM15 [PMID 16374509]; GIT1 (IP) [PMID 16628223]; YWHAG (Y2H) [PMID 15324660, 17145710]; SH2D1A (IP) [PMID 16983070]; SCRIB (IP) [PMID 15975580, 20660256]; CASK [PMID 15975580]; TUBB4A (Y2H) [PMID 17145710]; TUBB3 (IP) [PMID 16169070]; CD244 (IP) [PMID 16983070]; PXN (IP) [PMID 103304]; RAC1 [PMID 14557270]